Curated chemical-gene interactions, Comparative Toxicogenomics Database (part 11 of 50)
Organism: Mus musculus

- coagulin-L inhibits the reaction [the compound results in increased expression of IFNG protein] (PMID 27568862)
- cobaltiprotoporphyrin inhibits the reaction [[the compound co-treated with Galactosamine] results in increased expression of IFNG mRNA] (PMID 15486963)
- cobaltiprotoporphyrin inhibits the reaction [[the compound co-treated with Galactosamine] results in increased expression of IFNG protein] (PMID 15486963)
- cupric chloride inhibits the reaction [[IFNG protein co-treated with the compound] promotes the reaction [NOS2 protein results in increased chemical synthesis of Nitric Oxide]] (PMID 8975779)
- Curcumin inhibits the reaction [[the compound co-treated with IFNG protein] results in increased expression of IL1B mRNA] (PMID 34470535)
- Curcumin inhibits the reaction [[the compound co-treated with IFNG protein] results in increased expression of IL1B protein] (PMID 34470535)
- Curcumin inhibits the reaction [[the compound co-treated with IFNG protein] results in increased expression of TNF mRNA] (PMID 34470535)
- Curcumin inhibits the reaction [[the compound co-treated with IFNG protein] results in increased expression of TNF protein] (PMID 34470535)
- cyanoginosin LR inhibits the reaction [the compound results in increased expression of IFNG mRNA] (PMID 15712326)
- Cyclosporine inhibits the reaction [[the compound co-treated with IFNG protein] results in increased expression of TRP53 protein] (PMID 10205001)
- DCB-SLE1 inhibits the reaction [the compound results in increased secretion of IFNG protein] (PMID 21677146)
- Decitabine inhibits the reaction [[bisphenol A affects the susceptibility to [the compound co-treated with IFNG protein]] which results in decreased expression of IL1B mRNA] (PMID 29718165)
- Decitabine inhibits the reaction [[bisphenol A affects the susceptibility to [the compound co-treated with IFNG protein]] which results in decreased expression of MARCO mRNA] (PMID 29718165)
- Decitabine inhibits the reaction [[bisphenol A affects the susceptibility to [the compound co-treated with IFNG protein]] which results in decreased expression of MMP9 mRNA] (PMID 29718165)
- Decitabine inhibits the reaction [[bisphenol A affects the susceptibility to [the compound co-treated with IFNG protein]] which results in decreased expression of NOS2 mRNA] (PMID 29718165)
- Decitabine inhibits the reaction [[bisphenol A affects the susceptibility to [the compound co-treated with IFNG protein]] which results in increased expression of IL6 mRNA] (PMID 29718165)
- Decitabine inhibits the reaction [[bisphenol A affects the susceptibility to [the compound co-treated with IFNG protein]] which results in increased expression of TNF mRNA] (PMID 29718165)
- deoxynivalenol promotes the reaction [the compound results in increased expression of IFNG mRNA] (PMID 14644621)
- Dexamethasone inhibits the reaction [[IFNG protein co-treated with the compound] results in increased abundance of Nitric Oxide] (PMID 22185406)
- Dexamethasone inhibits the reaction [[the compound co-treated with IFNG protein] results in increased expression of NOS2 mRNA] (PMID 12794164)
- Dexamethasone inhibits the reaction [[the compound co-treated with IFNG protein] results in increased expression of NOS2 protein] (PMID 12794164)
- Dexamethasone inhibits the reaction [the compound results in increased expression of IFNG mRNA] (PMID 16880258)
- Dexamethasone inhibits the reaction [the compound results in increased expression of IFNG protein] (PMID 21951872, 27568862)
- Dichlorodiphenyl Dichloroethylene inhibits the reaction [[the compound co-treated with IFNG protein] results in increased expression of NOS2 mRNA] (PMID 26748080)
- Dichlorodiphenyl Dichloroethylene inhibits the reaction [[the compound co-treated with IFNG protein] results in increased expression of PTGS2 mRNA] (PMID 26748080)
- Diethylhexyl Phthalate affects the reaction [[the compound co-treated with IFNG protein] results in increased expression of TNF mRNA] (PMID 29718165)
- [Diethylhexyl Phthalate affects the susceptibility to [the compound co-treated with IFNG protein]] which results in decreased expression of SCARB1 mRNA (PMID 29718165)
- [Diethylhexyl Phthalate affects the susceptibility to [the compound co-treated with IFNG protein]] which results in decreased expression of SCARB2 mRNA (PMID 29718165)
- Diethylhexyl Phthalate inhibits the reaction [[the compound co-treated with IFNG protein] results in increased expression of IL1B mRNA] (PMID 29718165)
- Diethylhexyl Phthalate inhibits the reaction [[the compound co-treated with IFNG protein] results in increased expression of MARCO mRNA] (PMID 29718165)
- Diethylhexyl Phthalate inhibits the reaction [[the compound co-treated with IFNG protein] results in increased expression of MMP9 mRNA] (PMID 29718165)
- Diethylhexyl Phthalate inhibits the reaction [[the compound co-treated with IFNG protein] results in increased expression of NOS2 mRNA] (PMID 29718165)
- Diethylhexyl Phthalate inhibits the reaction [[the compound co-treated with IFNG protein] results in increased expression of SCARB2 mRNA] (PMID 29718165)
- Diethylhexyl Phthalate promotes the reaction [[the compound co-treated with IFNG protein] results in increased expression of IL6 mRNA] (PMID 29718165)
- Diquat promotes the reaction [[the compound co-treated with IFNG protein] results in increased metabolism of Nitric Oxide] (PMID 11498278)
- Ditiocarb inhibits the reaction [[the compound co-treated with IFNG protein] results in increased metabolism of Nitric Oxide] (PMID 11498278)
- Dronabinol inhibits the reaction [[the compound co-treated with IFNG] results in increased abundance of Nitric Oxide] (PMID 8765472)
- ebselen inhibits the reaction [[the compound co-treated with IFNG protein] results in increased expression of NOS2 mRNA] (PMID 12794164)
- ebselen inhibits the reaction [[the compound co-treated with IFNG protein] results in increased expression of NOS2 protein] (PMID 12794164)
- epigallocatechin gallate inhibits the reaction [[the compound co-treated with IFNG protein] results in increased expression of NOS2 mRNA] (PMID 12794164)
- epigallocatechin gallate inhibits the reaction [[the compound co-treated with IFNG protein] results in increased expression of NOS2 protein] (PMID 12794164)
- Estradiol inhibits the reaction [[the compound co-treated with IFNG protein] results in increased expression of and results in increased secretion of TNF protein] (PMID 29718165)
- Estradiol inhibits the reaction [[the compound co-treated with IFNG protein] results in increased expression of IL1B mRNA] (PMID 29718165)
- Estradiol inhibits the reaction [[the compound co-treated with IFNG protein] results in increased expression of NOS2 mRNA] (PMID 29718165)
- Estradiol inhibits the reaction [[the compound co-treated with IFNG protein] results in increased expression of TNF mRNA] (PMID 29718165)
- Formaldehyde promotes the reaction [the compound results in increased expression of IFNG protein] (PMID 15003329)
- glutathione-C4 promotes the reaction [[the compound co-treated with IFNG protein] results in increased expression of and results in increased secretion of IL12B protein] (PMID 23536773)
- glutathione-C4 promotes the reaction [[the compound co-treated with IFNG protein] results in increased expression of IL12B mRNA] (PMID 23536773)
- Glyburide inhibits the reaction [[the compound co-treated with IFNG protein] results in increased abundance of Nitric Oxide] (PMID 11907163)
- Glyburide inhibits the reaction [[the compound co-treated with IFNG protein] results in increased expression of IL12B protein] (PMID 11907163)
- I-152 compound inhibits the reaction [[the compound co-treated with IFNG protein] results in increased expression of and results in increased secretion of IL12B protein] (PMID 23536773)
- I-152 compound inhibits the reaction [[the compound co-treated with IFNG protein] results in increased expression of IL12B mRNA] (PMID 23536773)
- I-152 compound promotes the reaction [[the compound co-treated with IFNG protein] results in increased expression of and results in increased secretion of IL27 protein] (PMID 23536773)
- I-152 compound promotes the reaction [[[the compound co-treated with IFNG protein] results in increased phosphorylation of and results in increased activity of STAT1 protein] which results in increased expression of IRF1 protein] (PMID 23536773)
- IFNG promotes the reaction [the compound results in increased abundance of Nitric Oxide] (PMID 21943492)
- IFNG protein affects the reaction [the compound results in increased expression of IL12A mRNA] (PMID 10415056)
- [IFNG protein co-treated with the compound co-treated with quinone] results in increased abundance of Nitric Oxide (PMID 7884313)
- [IFNG protein co-treated with the compound] promotes the reaction [NOS2 protein results in increased chemical synthesis of Nitric Oxide] (PMID 8975779)
- [IFNG protein co-treated with the compound] results in decreased expression of PPARG protein (PMID 37019307)
- [IFNG protein co-treated with the compound] results in decreased expression of TIMP1 mRNA (PMID 37019307)
- [IFNG protein co-treated with the compound] results in decreased expression of TIMP1 protein (PMID 37019307)
- [IFNG protein co-treated with the compound] results in increased abundance of Nitric Oxide (PMID 22185406)
- [IFNG protein co-treated with the compound] results in increased expression of MMP2 mRNA (PMID 37019307)
- [IFNG protein co-treated with the compound] results in increased expression of MMP2 protein (PMID 37019307)
- [IFNG protein co-treated with the compound] results in increased expression of MMP9 mRNA (PMID 37019307)
- [IFNG protein co-treated with the compound] results in increased expression of MMP9 protein (PMID 37019307)
- [IFNG protein co-treated with the compound] results in increased expression of NOS2 mRNA (PMID 25352548)
- [IFNG protein co-treated with the compound] results in increased expression of NOS2 protein (PMID 17428624)
- [IFNG protein co-treated with the compound] results in increased expression of TNF mRNA (PMID 25352548)
- IFNG protein promotes the reaction [[the compound co-treated with Benzene] results in increased abundance of Nitric Oxide] (PMID 7884313)
- IFNG protein promotes the reaction [[the compound co-treated with hydroquinone] results in increased abundance of Nitric Oxide] (PMID 7884313)
- IFNG protein promotes the reaction [[the compound co-treated with hydroxyhydroquinone] results in increased abundance of Nitric Oxide] (PMID 7884313)
- IFNG protein promotes the reaction [the compound results in increased expression of IL12B mRNA] (PMID 10415056)
- IFNG protein promotes the reaction [the compound results in increased expression of SLC11A2 mRNA] (PMID 11054110)
- IFNG protein promotes the reaction [the compound results in increased expression of VCAM1 protein] (PMID 12892526)
- IFNG protein promotes the reaction [the compound results in increased secretion of Nitric Oxide] (PMID 8979148)
- IL10 protein promotes the reaction [[Silicon Dioxide co-treated with the compound] results in increased secretion of IFNG protein] (PMID 22273745)
- IL12B protein affects the reaction [the compound results in increased expression of IFNG mRNA] (PMID 10415056)
- IL4 protein inhibits the reaction [[IFNG protein co-treated with the compound] results in decreased expression of PPARG protein] (PMID 37019307)
- IL4 protein inhibits the reaction [[IFNG protein co-treated with the compound] results in decreased expression of TIMP1 mRNA] (PMID 37019307)
- IL4 protein inhibits the reaction [[IFNG protein co-treated with the compound] results in decreased expression of TIMP1 protein] (PMID 37019307)
- IL4 protein inhibits the reaction [[IFNG protein co-treated with the compound] results in increased expression of MMP2 mRNA] (PMID 37019307)
- IL4 protein inhibits the reaction [[IFNG protein co-treated with the compound] results in increased expression of MMP2 protein] (PMID 37019307)
- IL4 protein inhibits the reaction [[IFNG protein co-treated with the compound] results in increased expression of MMP9 mRNA] (PMID 37019307)
- IL4 protein inhibits the reaction [[IFNG protein co-treated with the compound] results in increased expression of MMP9 protein] (PMID 37019307)
- Indomethacin inhibits the reaction [[the compound co-treated with IFNG protein] results in increased abundance of Dinoprostone] (PMID 15177302, 16716910)
- Industrial Waste inhibits the reaction [[the compound co-treated with IFNG protein] results in increased abundance of Nitrites] (PMID 21396992)
- Industrial Waste inhibits the reaction [[the compound co-treated with IFNG protein] results in increased expression of IL10 mRNA] (PMID 21396992)
- Industrial Waste inhibits the reaction [[the compound co-treated with IFNG protein] results in increased expression of IL1B mRNA] (PMID 21396992)
- Industrial Waste inhibits the reaction [[the compound co-treated with IFNG protein] results in increased expression of NOS2 mRNA] (PMID 21396992)
- [[Industrial Waste results in increased abundance of Water Pollutants] which co-treated with naphthenic acid] inhibits the reaction [[the compound co-treated with IFNG] results in increased expression of NOS1 mRNA] (PMID 21940034)
- IRF1 protein affects the reaction [IFNG protein affects the reaction [the compound results in increased expression of IL12A mRNA]] (PMID 10415056)
- IRF1 protein affects the reaction [IFNG protein promotes the reaction [the compound results in increased expression of IL12B mRNA]] (PMID 10415056)
- IRF2 protein affects the reaction [IFNG protein promotes the reaction [the compound results in increased expression of IL12B mRNA]] (PMID 10415056)
- KHSRP gene mutant form inhibits the reaction [Resveratrol inhibits the reaction [[IFNG protein co-treated with the compound] results in increased expression of NOS2 mRNA]] (PMID 25352548)
- KHSRP gene mutant form inhibits the reaction [Resveratrol inhibits the reaction [[IFNG protein co-treated with the compound] results in increased expression of TNF mRNA]] (PMID 25352548)
- KHSRP gene mutant form promotes the reaction [[IFNG protein co-treated with the compound] results in increased expression of NOS2 mRNA] (PMID 25352548)
- KHSRP gene mutant form promotes the reaction [[IFNG protein co-treated with the compound] results in increased expression of TNF mRNA] (PMID 25352548)
- [lead acetate results in increased abundance of Lead] inhibits the reaction [[the compound co-treated with IFNG protein] results in increased secretion of Nitric Oxide] (PMID 34352350)
- lead chloride inhibits the reaction [[IFNG protein co-treated with the compound] promotes the reaction [NOS2 protein results in increased chemical synthesis of Nitric Oxide]] (PMID 8975779)
- the compound affects the reaction [Dextran Sulfate results in increased expression of IFNG mRNA] (PMID 21359540)
- [the compound co-treated with Galactosamine] results in increased expression of IFNG mRNA (PMID 15486963)
- [the compound co-treated with Galactosamine] results in increased expression of IFNG protein (PMID 15486963)
- [the compound co-treated with IFNG protein] affects the localization of NOS2 protein modified form (PMID 24412304)
- [the compound co-treated with IFNG protein] affects the localization of RELA protein (PMID 23831309, 24412304)
- [the compound co-treated with IFNG protein co-treated with TNF protein] results in increased expression of NOS2 protein (PMID 12612912)
- [the compound co-treated with IFNG protein] results in decreased activity of IREB2 protein (PMID 11054110)
- [the compound co-treated with IFNG protein] results in decreased expression of TFRC mRNA (PMID 11054110)
- [the compound co-treated with IFNG protein] results in increased abundance of Dinoprostone (PMID 15177302, 16716910, 23362215)
- [the compound co-treated with IFNG protein] results in increased abundance of Leukotriene B4 (PMID 15177302)
- [the compound co-treated with IFNG protein] results in increased abundance of Nitric Oxide (PMID 10205001, 11529938, 11907163)
- [the compound co-treated with IFNG protein] results in increased abundance of Nitrites (PMID 21396992, 24412304)
- [the compound co-treated with IFNG protein] results in increased abundance of Nitrogen Dioxide (PMID 22303861)
- [the compound co-treated with IFNG protein] results in increased activity of NOS2 protein (PMID 12892526, 23164921, 9354585)
- [the compound co-treated with IFNG protein] results in increased chemical synthesis of Nitric Oxide (PMID 23164921)
- [the compound co-treated with IFNG protein] results in increased chemical synthesis of Reactive Oxygen Species (PMID 23164921)
- [the compound co-treated with IFNG protein] results in increased expression of and results in increased secretion of IL12B protein (PMID 23536773)
- [the compound co-treated with IFNG protein] results in increased expression of and results in increased secretion of IL6 protein (PMID 29718165)
- [the compound co-treated with IFNG protein] results in increased expression of and results in increased secretion of TNF protein (PMID 29718165)
- [the compound co-treated with IFNG protein] results in increased expression of IL10 mRNA (PMID 21396992)
- [the compound co-treated with IFNG protein] results in increased expression of IL12B mRNA (PMID 23536773)
- [the compound co-treated with IFNG protein] results in increased expression of IL12B protein (PMID 11529938, 11907163, 26784855)
- [the compound co-treated with IFNG protein] results in increased expression of [IL12B protein binds to IL12A protein] (PMID 11529938)
- [the compound co-treated with IFNG protein] results in increased expression of IL1B mRNA (PMID 15222974, 21396992, 29501766)
- [the compound co-treated with IFNG protein] results in increased expression of IL1B protein (PMID 29501766, 34470535, 36281492)
- [the compound co-treated with IFNG protein] results in increased expression of IL6 mRNA (PMID 29501766, 29718165)
- [the compound co-treated with IFNG protein] results in increased expression of IL6 protein (PMID 15135318, 29501766, 36281492)
- [the compound co-treated with IFNG protein] results in increased expression of IRF1 mRNA (PMID 24412304)
- [the compound co-treated with IFNG protein] results in increased expression of IRF1 protein (PMID 23536773, 24412304)
- [the compound co-treated with IFNG protein] results in increased expression of IRF8 mRNA (PMID 10415056)
- [the compound co-treated with IFNG protein] results in increased expression of ITGAM protein (PMID 36988325)
- [the compound co-treated with IFNG protein] results in increased expression of MARCO mRNA (PMID 29718165)
- [the compound co-treated with IFNG protein] results in increased expression of MMP9 mRNA (PMID 29718165)
- [the compound co-treated with IFNG protein] results in increased expression of MSR1 mRNA (PMID 29718165)
- [the compound co-treated with IFNG protein] results in increased expression of NLRP3 protein (PMID 36988325)
- [the compound co-treated with IFNG protein] results in increased expression of NOS2 mRNA (PMID 10549876, 11020457, 11054110)
- [[the compound co-treated with IFNG protein] results in increased expression of NOS2 mRNA] which results in increased chemical synthesis of Nitric Oxide (PMID 11020457)
- [the compound co-treated with IFNG protein] results in increased expression of NOS2 protein (PMID 10205001, 11529938, 12612912)
- [[the compound co-treated with IFNG protein] results in increased expression of NOS2 protein] which results in increased abundance of Nitric Oxide (PMID 24412304)
- [the compound co-treated with IFNG protein] results in increased expression of PTGS2 mRNA (PMID 15222974, 23164921, 23362215)
- [the compound co-treated with IFNG protein] results in increased expression of PTGS2 protein (PMID 15222974, 23362215)
- [the compound co-treated with IFNG protein] results in increased expression of PYCARD protein (PMID 36988325)
- [the compound co-treated with IFNG protein] results in increased expression of SCARB2 mRNA (PMID 29718165)
- [the compound co-treated with IFNG protein] results in increased expression of SOD2 mRNA (PMID 15650415)
- [the compound co-treated with IFNG protein] results in increased expression of TGFB1 mRNA (PMID 12694877)
- [the compound co-treated with IFNG protein] results in increased expression of TLR4 mRNA (PMID 23164921)
- [the compound co-treated with IFNG protein] results in increased expression of TNF mRNA (PMID 12694877, 15222974, 23831309)
- [the compound co-treated with IFNG protein] results in increased expression of TNF protein (PMID 15135318, 15177305, 23831309)
- [the compound co-treated with IFNG protein] results in increased expression of TRP53 protein (PMID 10205001)
- [the compound co-treated with IFNG protein] results in increased expression of UCP2 mRNA (PMID 15650415)
- [the compound co-treated with IFNG protein] results in increased metabolism of Nitric Oxide (PMID 11498278)
- [the compound co-treated with IFNG protein] results in increased phosphorylation of and results in increased degradation of NFKBIA protein (PMID 23831309)
- [the compound co-treated with IFNG protein] results in increased phosphorylation of MAP2K1 protein (PMID 23362215)
- [the compound co-treated with IFNG protein] results in increased phosphorylation of MAP2K2 protein (PMID 23362215)
- [the compound co-treated with IFNG protein] results in increased phosphorylation of MAPK1 protein (PMID 11529938, 23362215, 23831309)
- [the compound co-treated with IFNG protein] results in increased phosphorylation of MAPK3 protein (PMID 11529938, 23362215, 23831309)
- [the compound co-treated with IFNG protein] results in increased phosphorylation of MAPK8 protein (PMID 23362215, 23831309)
- [the compound co-treated with IFNG protein] results in increased phosphorylation of MAPK9 protein (PMID 23362215, 23831309)
- [the compound co-treated with IFNG protein] results in increased phosphorylation of NFKBIA protein (PMID 24412304)
- [the compound co-treated with IFNG protein] results in increased phosphorylation of RELA protein (PMID 23362215, 23831309)
- [the compound co-treated with IFNG protein] results in increased phosphorylation of SRC protein (PMID 23362215)
- [the compound co-treated with IFNG protein] results in increased phosphorylation of STAT1 protein (PMID 23536773)
- [the compound co-treated with IFNG protein] results in increased secretion of IL1B protein (PMID 34352350)
- [the compound co-treated with IFNG protein] results in increased secretion of Nitric Oxide (PMID 34352350)
- [the compound co-treated with IFNG protein] results in increased secretion of TNF protein (PMID 15222974, 34352350)
- [the compound co-treated with IFNG] results in increased abundance of Nitric Oxide (PMID 8765472)
- [the compound co-treated with IFNG] results in increased expression of NOS1 mRNA (PMID 21940034)
- [the compound co-treated with IFNG] results in increased phosphorylation of MAPK1 protein (PMID 21943492)
- [the compound co-treated with IFNG] results in increased phosphorylation of MAPK3 protein (PMID 21943492)
- [the compound co-treated with TNF protein co-treated with IFNG protein] results in increased chemical synthesis of Nitric Oxide (PMID 12612912)
- [the compound co-treated with Zymosan] results in increased expression of IFNG mRNA (PMID 15213630)
- the compound promotes the reaction [[IFNG protein co-treated with hydroxyhydroquinone] results in increased abundance of Nitric Oxide] (PMID 7884313)
- the compound promotes the reaction [IFNG protein results in increased abundance of Nitric Oxide] (PMID 7689037)
- the compound promotes the reaction [IFNG protein results in increased expression of NOS2 protein] (PMID 7689037)
- the compound promotes the reaction [Propanil results in increased expression of IFNG mRNA] (PMID 7679225)
- the compound promotes the reaction [Propanil results in increased expression of IFNG protein] (PMID 7679225)
- the compound results in increased expression of and results in increased secretion of IFNG protein (PMID 21383241)
- [LLY-507 affects the susceptibility to [the compound co-treated with IFNG protein]] which results in decreased expression of MARCO mRNA (PMID 29718165)
- [LLY-507 affects the susceptibility to [the compound co-treated with IFNG protein]] which results in decreased expression of MMP9 mRNA (PMID 29718165)
- [LLY-507 affects the susceptibility to [the compound co-treated with IFNG protein]] which results in decreased expression of MSR1 mRNA (PMID 29718165)
- [LLY-507 affects the susceptibility to [the compound co-treated with IFNG protein]] which results in increased expression of IL6 mRNA (PMID 29718165)
- [LLY-507 affects the susceptibility to [the compound co-treated with IFNG protein]] which results in increased expression of TNF mRNA (PMID 29718165)
- mancozeb affects the reaction [[the compound co-treated with IFNG protein] results in increased secretion of TNF protein] (PMID 15742816)
- Mangifera indica extract inhibits the reaction [[the compound co-treated with IFNG protein] results in increased abundance of Dinoprostone] (PMID 15177302, 16716910)
- Mangifera indica extract inhibits the reaction [[the compound co-treated with IFNG protein] results in increased abundance of Leukotriene B4] (PMID 15177302)
- Mangifera indica extract inhibits the reaction [[the compound co-treated with IFNG protein] results in increased abundance of Nitric Oxide] (PMID 15177305)
- Mangifera indica extract inhibits the reaction [[the compound co-treated with IFNG protein] results in increased expression of IL1B mRNA] (PMID 15222974)
- Mangifera indica extract inhibits the reaction [[the compound co-treated with IFNG protein] results in increased expression of NOS2 mRNA] (PMID 15222974)
- Mangifera indica extract inhibits the reaction [[the compound co-treated with IFNG protein] results in increased expression of NOS2 protein] (PMID 15222974)
- Mangifera indica extract inhibits the reaction [[the compound co-treated with IFNG protein] results in increased expression of PTGS2 mRNA] (PMID 15222974)
- Mangifera indica extract inhibits the reaction [[the compound co-treated with IFNG protein] results in increased expression of PTGS2 protein] (PMID 15222974)
- Mangifera indica extract inhibits the reaction [[the compound co-treated with IFNG protein] results in increased expression of TNF mRNA] (PMID 15222974)
- Mangifera indica extract inhibits the reaction [[the compound co-treated with IFNG protein] results in increased expression of TNF protein] (PMID 15177305)
- Mangifera indica extract inhibits the reaction [[the compound co-treated with IFNG protein] results in increased secretion of TNF protein] (PMID 15222974)
- mangiferin inhibits the reaction [[the compound co-treated with IFNG protein] results in increased abundance of Dinoprostone] (PMID 15177302, 16716910)
- mangiferin inhibits the reaction [[the compound co-treated with IFNG protein] results in increased abundance of Leukotriene B4] (PMID 15177302)
- mangiferin inhibits the reaction [[the compound co-treated with IFNG protein] results in increased abundance of Nitric Oxide] (PMID 15177305)
- mangiferin inhibits the reaction [[the compound co-treated with IFNG protein] results in increased expression of IL6 protein] (PMID 15135318)
- mangiferin inhibits the reaction [[the compound co-treated with IFNG protein] results in increased expression of NOS2 mRNA] (PMID 12694877)
- mangiferin inhibits the reaction [[the compound co-treated with IFNG protein] results in increased expression of TNF mRNA] (PMID 12694877)
- mangiferin inhibits the reaction [[the compound co-treated with IFNG protein] results in increased expression of TNF protein] (PMID 15135318)
- mangiferin inhibits the reaction [[the compound co-treated with IFNG protein] results in increased secretion of TNF protein] (PMID 15222974)
- mangiferin promotes the reaction [[the compound co-treated with IFNG protein] results in increased expression of TGFB1 mRNA] (PMID 12694877)
- methyldithiocarbamate inhibits the reaction [the compound results in increased expression of IFNG mRNA] (PMID 15933225)
- methyldithiocarbamate inhibits the reaction [the compound results in increased secretion of IFNG protein] (PMID 19339665)
- [Methylene Chloride co-treated with Biliverdine] inhibits the reaction [[the compound co-treated with Galactosamine] results in increased expression of IFNG protein] (PMID 15486963)
- MIR669N mRNA promotes the reaction [the compound results in increased expression of IFNG protein] (PMID 26807181)
- MIR669N mRNA promotes the reaction [the compound results in increased secretion of IFNG protein] (PMID 26807181)
- [MIR669N mRNA results in decreased expression of SENP6 protein] promotes the reaction [the compound results in increased secretion of IFNG protein] (PMID 26807181)
- mono-(2-ethylhexyl)phthalate inhibits the reaction [[the compound co-treated with IFNG protein] results in increased expression of IL1B mRNA] (PMID 29718165)
- mono-(2-ethylhexyl)phthalate inhibits the reaction [[the compound co-treated with IFNG protein] results in increased expression of MARCO mRNA] (PMID 29718165)
- mono-(2-ethylhexyl)phthalate inhibits the reaction [[the compound co-treated with IFNG protein] results in increased expression of MMP9 mRNA] (PMID 29718165)
- mono-(2-ethylhexyl)phthalate inhibits the reaction [[the compound co-treated with IFNG protein] results in increased expression of NOS2 mRNA] (PMID 29718165)

Compound: Lipopolysaccharides (MeSH D008070)
